Organism: Homo sapiens

Receptors in cell-cell communication lists:
APP (Amyloid-beta precursor protein): listed by ConnectomeDB2025, LIANA consensus, NicheNet v2, connectomeDB2020; secreted ligand; PMID 14983046
LRP8 (Low-density lipoprotein receptor-related protein 8): listed by ConnectomeDB2025, LIANA consensus, NicheNet v2, connectomeDB2020; secreted ligand; inferred from the human pair; PMID 21488757

Ligand: SPON1
Protein name: Spondin-1